Mitochondria-related proteins and pathways regulated by Src
Src: coordinating metabolism in cancer. Sara G. Pelaz, et al. Oncogene. 2022;41(45):4917-4928. PMC9630107, F4

A Mitochondrial Src (mtSrc) and Src-regulators present in mitochondria are shown in purple solid ovals. B Main mitochondrial metabolic pathways that can be regulated by Src. Blue solid ovals represent Src targets. C Other mitochondrial processes and pathways regulated by Src. References relating to Src regulation of each protein or pathway are indicated next to it. The tyrosine residues phosphorylated by Src are indicated together with the corresponding reference. PDH: pyruvate dehydrogenase; TCA: tricarboxylic acid; ETC: electron transport chain, OXPHOS: oxidative phosphorylation.
